Regulon: TreR regulon
Species: Streptococcus pyogenes M1 GAS
Database: RegPrecise 3
Biological process: Trehalose utilization
Effector: Trehalose-6-phosphate
Regulator family: GntR/Others
Regulator locus tag: SPy2099
Regulog: TreR - Streptococcaceae
Regulator type: Transcription factor
Regulation mode: repressor
Size: 3 genes in 2 operons
Method: comparative genomics reconstruction; positions are relative to the first gene's start codon

Regulated operons:
- treR. Site: CAAATTTGTCTACAAGTTGT at -102 (score 6). Genes: treR (SPy2099): Trehalose utilization transcriptional regulator TreR, GntR family.
- treP-treA. Site: ACAACTTGTAGACAAATTTG at -128 (score 6). Genes: treP (SPy2097): Trehalose-specific PTS system, EIIABC component (EC 2.7.1.69); treA (SPy2096): Trehalose-6-phosphate hydrolase (EC 3.2.1.93).
